A biosynthetic gene cluster
Organism: Streptomyces pactum (NCBI taxon 68249)
Biosynthetic class: NRPS, Type I; PKS
Locus: KU569222.1
Annotation: completeness unknown, quality questionable.

Genes, in cluster order
APD26277.1 (396 aa, - strand): hypothetical protein
APD26278.1 (301 aa, + strand): PtmD
APD26279.1 (3114 aa, + strand): PtmA. predicted role: biosynthetic; domain order PKS_KS(Hybrid-KS) - PKS_AT - PKS_DH - PKS_KR - PKS_PP - Condensation_LCL - AMP-binding - PCP - Thioesterase
APD26280.1 (561 aa, + strand): PtmB1. predicted role: biosynthetic, additional
APD26281.1 (547 aa, + strand): PtmB2. predicted role: biosynthetic, additional
APD26282.1 (351 aa, + strand): PtmC. predicted role: biosynthetic, additional; domain order PKS_ER
APD26283.1 (363 aa, + strand): XiaA
APD26284.1 (164 aa, - strand): XiaB. predicted role: biosynthetic, additional
APD26285.1 (258 aa, - strand): XiaC. predicted role: regulatory

Assembly line
Module Unk01 on APD26279.1 (NRPS type1): adenylation selecting ornithine [Structure-based inference; Homology]

References: PMID 28451290, doi:10.1039/c6sc03875a

This cluster makes pactamide A, pactamide B, pactamide C, pactamide D and 2 more (MIBiG BGC0001726).

Compounds
pactamide A: C29H40N2O4, 480.6000 Da; class Ornithine-derived, Tetramate alkaloid, Macrocyclic polyketide, Polycyclic polyketide; SMILES CC[C@H]1C[C@H]2C[C@@H]3[C@@H]([C@H]2[C@@H]1C)CC[C@H]\4[C@H]3C/C=C\C(=O)NCCC[C@H]5C(=O)C(=C(/C=C4)O)C(=O)N5; bioactivity: cytotoxic at 0.26 micromolar; structure evidence: NMR [PMID 28451290]; database ids npatlas:NPA028435, pubchem:146684575
pactamide B: C29H38N2O5, 494.6000 Da; class Ornithine-derived, Tetramate alkaloid, Macrocyclic polyketide, Polycyclic polyketide; SMILES CCC1=C([C@@H]2[C@H]3CC[C@@H]4/C=C/C(=C5C(=O)[C@H](CCCNC(=O)/C=C\C[C@H]4[C@@H]3C[C@@H]2C1)NC5=O)O)CO; bioactivity: cytotoxic at 24.45 micromolar; structure evidence: NMR [PMID 28451290]; database ids pubchem:146684576, npatlas:NPA028436
pactamide C: C29H38N2O4, 478.6000 Da; class Ornithine-derived, Tetramate alkaloid, Macrocyclic polyketide, Polycyclic polyketide; SMILES CC[C@H]1C[C@H]2C[C@H]3/C=C/C=C/C(=O)NCCC[C@H]4C(=O)C(=C(/C=C/C=C/C[C@@H]3[C@H]2[C@@H]1C)O)C(=O)N4; bioactivity: cytotoxic at 0.71 micromolar; structure evidence: NMR [PMID 28451290]; database ids npatlas:NPA028437, pubchem:146684577
pactamide D: C29H38N2O5, 494.6000 Da; class Ornithine-derived, Tetramate alkaloid, Macrocyclic polyketide, Polycyclic polyketide; SMILES CCC1=C[C@H]2C[C@@H]3[C@@H]([C@H]2[C@@H]1CO)CC[C@H]\4[C@H]3C/C=C\C(=O)NCCC[C@H]5C(=O)C(=C(/C=C4)O)C(=O)N5; bioactivity: cytotoxic at 14.5 micromolar; structure evidence: NMR [PMID 28451290]; database ids npatlas:NPA028438, pubchem:146684578
pactamide E: C29H36N2O4, 476.6000 Da; class Ornithine-derived, Tetramate alkaloid, Cyclic polyketide, Macrocyclic polyketide; SMILES CC[C@H]1C[C@H]2/C=C/C=C/C=CC(=O)NCCC[C@H]3C(=O)C(=C(/C=C/C=C/C=C/[C@H]2[C@@H]1C)O)C(=O)N3; bioactivity: cytotoxic at 5.1 micromolar; structure evidence: NMR [PMID 28451290]; database ids pubchem:146684579, npatlas:NPA028439
pactamide F: C29H39ClN2O5, 531.1000 Da; class Ornithine-derived, Tetramate alkaloid, Cyclic polyketide, Macrocyclic polyketide; SMILES CC[C@H]1C[C@H]2C[C@@H]3[C@@H]([C@H]2[C@@]1(CCl)O)CC[C@H]\4[C@H]3C/C=C\C(=O)NCCC[C@H]5C(=O)C(=C(/C=C4)O)C(=O)N5; bioactivity: cytotoxic at 2.66 micromolar; structure evidence: NMR [PMID 28451290]; database ids pubchem:146684580, npatlas:NPA028480